Organism: Xanthomonas oryzae pv. oryzae (strain KACC10331 / KXO85)

Member: Phosphomethylpyrimidine synthase, gene thiC (XOO0947), UniProt Q5H4C0, EC 4.1.99.17
  5-amino-1-(5-phospho-beta-D-ribosyl)imidazole + S-adenosyl-L-methionine = 4-amino-2-methyl-5-(phosphooxymethyl)pyrimidine + CO + 5'-deoxyadenosine + formate + L-methionine + 3 H(+) [RHEA:24840]
  Cofactors: [4Fe-4S] cluster
  Function: Catalyzes the synthesis of the hydroxymethylpyrimidine phosphate (HMP-P) moiety of thiamine from aminoimidazole ribotide (AIR) in a radical S-adenosyl-L-methionine (SAM)-dependent reaction.
  Evidence for the pathway: by sequence model
Member: Thiazole synthase, gene thiG (XOO3372), UniProt Q5GXE5, EC 2.8.1.10
  [ThiS sulfur-carrier protein]-C-terminal-Gly-aminoethanethioate + 2-iminoacetate + 1-deoxy-D-xylulose 5-phosphate = [ThiS sulfur-carrier protein]-C-terminal Gly-Gly + 2-[(2R,5Z)-2-carboxy-4-methylthiazol-5(2H)-ylidene]ethyl phosphate + 2 H2O + H(+) [RHEA:26297]
  Location: Cytoplasm
  Function: Catalyzes the rearrangement of 1-deoxy-D-xylulose 5-phosphate (DXP) to produce the thiazole phosphate moiety of thiamine. Sulfur is provided by the thiocarboxylate moiety of the carrier protein ThiS. In vitro, sulfur can be provided by H(2)S.
  Evidence for the pathway: by sequence model

Pathway: thiamine diphosphate biosynthesis (cofactor biosynthesis) in Xanthomonas oryzae pv. oryzae (strain KACC10331 / KXO85).
